De novo pyrimidine biosynthesis, glutamine (+ PRPP) => UMP
KEGG module M00051
Class: Pathway modules > Nucleotide metabolism > Pyrimidine metabolism

Reaction steps
Step 1: L-Glutamine => Carbamoyl phosphate. 2 ATP + L-Glutamine + HCO3- + H2O <=> 2 ADP + Orthophosphate + L-Glutamate + Carbamoyl phosphate (R00575, EC 6.3.5.5); catalysed by carbamoyl-phosphate synthase (K01954), carbamoyl-phosphate synthase large subunit (carB, CPA2, K01955), carbamoyl-phosphate synthase small subunit (carA, CPA1, K01956), carbamoyl-phosphate synthase / aspartate carbamoyltransferase / dihydroorotase (CAD, K11540), carbamoyl-phosphate synthase / aspartate carbamoyltransferase (URA2, K11541). Genes: human CAD; budding yeast CPA2, CPA1, URA2; Arabidopsis CARB, CARA; E. coli carB, carA.
Step 2: Carbamoyl phosphate => N-Carbamoyl-L-aspartate. Carbamoyl phosphate + L-Aspartate <=> Orthophosphate + N-Carbamoyl-L-aspartate (R01397, EC 2.1.3.2); catalysed by aspartate carbamoyltransferase (pyrBI, K00608), aspartate carbamoyltransferase catalytic subunit (pyrB, PYR2, K00609), aspartate carbamoyltransferase regulatory subunit (pyrI, K00610), carbamoyl-phosphate synthase / aspartate carbamoyltransferase / dihydroorotase (CAD, K11540), carbamoyl-phosphate synthase / aspartate carbamoyltransferase (URA2, K11541). Genes: human CAD; budding yeast URA2; Arabidopsis PYRB; E. coli pyrB, pyrI.
Step 3: N-Carbamoyl-L-aspartate => (S)-Dihydroorotate. (S)-Dihydroorotate + H2O <=> N-Carbamoyl-L-aspartate (R01993, EC 3.5.2.3); catalysed by dihydroorotase (URA4, pyrC, K01465), carbamoyl-phosphate synthase / aspartate carbamoyltransferase / dihydroorotase (CAD, K11540). Genes: human CAD; budding yeast URA4; Arabidopsis PYR4; E. coli pyrC.
Step 4: (S)-Dihydroorotate => Orotate. (S)-Dihydroorotate + Fumarate <=> Orotate + Succinate (R01867, EC 1.3.98.1); catalysed by dihydroorotate dehydrogenase (fumarate) (pyrD, K00226). Genes: budding yeast URA1. Alternatively: (S)-Dihydroorotate + Quinone <=> Orotate + Hydroquinone (R01868, EC 1.3.5.2); catalysed by dihydroorotate dehydrogenase (DHODH, pyrD, K00254). Genes: human DHODH; Arabidopsis PYRD; E. coli pyrD. Alternatively: (S)-Dihydroorotate + NAD+ <=> Orotate + H+ + NADH (R01869, EC 1.3.1.14); catalysed by dihydroorotate dehydrogenase (NAD+) catalytic subunit (pyrDI, K17828).
Step 5: Orotate + 5-Phospho-alpha-D-ribose 1-diphosphate => Orotidine 5'-phosphate. Orotidine 5'-phosphate + Diphosphate <=> Orotate + 5-Phospho-alpha-D-ribose 1-diphosphate (R01870, EC 2.4.2.10); catalysed by orotate phosphoribosyltransferase (pyrE, K00762), uridine monophosphate synthetase (UMPS, K13421). Genes: human UMPS; budding yeast URA5, URA10; Arabidopsis AT3G54470; E. coli pyrE.
Step 6: Orotidine 5'-phosphate => UMP. Orotidine 5'-phosphate <=> UMP + CO2 (R00965, EC 4.1.1.23); catalysed by orotidine-5'-phosphate decarboxylase (pyrF, K01591), uridine monophosphate synthetase (UMPS, K13421). Genes: human UMPS; budding yeast URA3; Arabidopsis AT3G54470; E. coli pyrF.

Required orthologs, block by block
Step 1: carbamoyl-phosphate synthase / aspartate carbamoyltransferase / dihydroorotase (CAD, K11540) or [carbamoyl-phosphate synthase / aspartate carbamoyltransferase (URA2, K11541), then dihydroorotase (URA4, pyrC, K01465)] or [[carbamoyl-phosphate synthase (K01954) or [complex of carbamoyl-phosphate synthase large subunit (carB, CPA2, K01955) + carbamoyl-phosphate synthase small subunit (carA, CPA1, K01956)]], then [[complex of aspartate carbamoyltransferase catalytic subunit (pyrB, PYR2, K00609) + aspartate carbamoyltransferase regulatory subunit (pyrI, K00610)] or aspartate carbamoyltransferase (pyrBI, K00608)], then dihydroorotase (URA4, pyrC, K01465)]
Step 2: dihydroorotate dehydrogenase (fumarate) (pyrD, K00226) or dihydroorotate dehydrogenase (DHODH, pyrD, K00254) or dihydroorotate dehydrogenase (NAD+) catalytic subunit (pyrDI, K17828)
Step 3: [uridine monophosphate synthetase (UMPS, K13421) or orotate phosphoribosyltransferase (pyrE, K00762)], then orotidine-5'-phosphate decarboxylase (pyrF, K01591)

Logical definition
(K11540,(K11541 K01465),((K01954,K01955+K01956) (K00609+K00610,K00608) K01465)) (K00226,K00254,K17828) (K13421,K00762 K01591)

Pathways
  Pyrimidine metabolism (map00240)
  Metabolic pathways (map01100)
  Biosynthesis of cofactors (map01240)

References
  Chandel NS. Nucleotide Metabolism. Cold Spring Harb Perspect Biol 13:a040592 (2021) doi:10.1101/cshperspect.a040592
